Cell type: Epidermis, ovule
Species: Gossypium hirsutum
Database: GreenCells
Tissue: ovule

Markers from single-cell data (lncRNA) (327):
- XLOC_073322
- XLOC_077482
- XLOC_009502
- XLOC_076417
- XLOC_021581
- XLOC_057625
- XLOC_044647
- XLOC_006529
- XLOC_075761
- XLOC_038211
- XLOC_056267
- XLOC_050090
- XLOC_052392
- XLOC_074455
- XLOC_074027
- XLOC_023569
- XLOC_029120
- XLOC_012998
- XLOC_064830
- XLOC_077566
- XLOC_067273
- XLOC_008197
- XLOC_033287
- XLOC_057004
- XLOC_012512
- XLOC_080685
- XLOC_023305
- XLOC_042018
- XLOC_077157
- XLOC_019798
- XLOC_082304
- XLOC_029168
- XLOC_016599
- XLOC_023161
- XLOC_075339
- XLOC_077254
- XLOC_081315
- XLOC_017277
- XLOC_015034
- XLOC_026840
- XLOC_002197
- XLOC_003327
- XLOC_027942
- XLOC_069963
- XLOC_072327
- XLOC_079660
- XLOC_077393
- XLOC_019764
- XLOC_037078
- XLOC_013500
- XLOC_055582
- XLOC_020034
- XLOC_075041
- XLOC_075646
- XLOC_071177
- XLOC_078061
- XLOC_060286
- XLOC_030345
- XLOC_072444
- XLOC_004915
- XLOC_083556
- XLOC_081923
- XLOC_077021
- XLOC_076370
- XLOC_011421
- XLOC_077560
- XLOC_080071
- XLOC_019202
- XLOC_017305
- XLOC_007052
- XLOC_004913
- XLOC_074707
- XLOC_013538
- XLOC_009803
- XLOC_016824
- XLOC_015559
- XLOC_076334
- XLOC_036063
- XLOC_019821
- XLOC_076712
- XLOC_030663
- XLOC_025034
- XLOC_014364
- XLOC_015412
- XLOC_076071
- XLOC_079536
- XLOC_031886
- XLOC_066551
- XLOC_057940
- XLOC_012866
- XLOC_074273
- XLOC_027194
- XLOC_076303
- XLOC_039371
- XLOC_072276
- XLOC_032602
- XLOC_073014
- XLOC_005183
- XLOC_075932
- XLOC_076209
- XLOC_039378
- XLOC_027769
- XLOC_015486
- XLOC_016094
- XLOC_053188
- XLOC_040396
- XLOC_007798
- XLOC_001383
- XLOC_027776
- XLOC_026435
- XLOC_024724
- XLOC_010615
- XLOC_059552
- XLOC_015688
- XLOC_078559
- XLOC_031062
- XLOC_049593
- XLOC_076840
- XLOC_019100
- XLOC_027490
- XLOC_081077
- XLOC_023659
- XLOC_084223
- XLOC_000776
- XLOC_073119
- XLOC_036456
- XLOC_071415
- XLOC_027507
- XLOC_016647
- XLOC_017494
- XLOC_018919
- XLOC_050920
- XLOC_029198
- XLOC_054576
- XLOC_053337
- XLOC_033555
- XLOC_006439
- XLOC_001020
- XLOC_019776
- XLOC_015317
- XLOC_074661
- XLOC_037665
- XLOC_002380
- XLOC_063991
- XLOC_000074
- XLOC_008234
- XLOC_060676
- XLOC_011092
- XLOC_020578
- XLOC_083587
- XLOC_004416
- XLOC_053426
- XLOC_021274
- XLOC_024894
- XLOC_020640
- XLOC_005737
- XLOC_001498
- XLOC_031240
- XLOC_034341
- XLOC_025213
- XLOC_030754
- XLOC_063152
- XLOC_014415
- XLOC_002801
- XLOC_013944
- XLOC_001595
- XLOC_000556
- XLOC_057123
- XLOC_039068
- XLOC_014551
- XLOC_025667
- XLOC_006445
- XLOC_002252
- XLOC_078155
- XLOC_009482
- XLOC_050287
- XLOC_018508
- XLOC_013806
- XLOC_047145
- XLOC_021239
- XLOC_024313
- XLOC_016247
- XLOC_075173
- XLOC_022716
- XLOC_014603
- XLOC_046206
- XLOC_029200
- XLOC_040460
- XLOC_013117
- XLOC_078354
- XLOC_077576
- XLOC_033834
- XLOC_036481
- XLOC_022912
- XLOC_002160
- XLOC_078115
- XLOC_016533
- XLOC_020401
- XLOC_082785
- XLOC_035753
- XLOC_078587
- XLOC_035246
- XLOC_000636
- XLOC_021795
- XLOC_059291
- XLOC_018698
- XLOC_046697
- XLOC_029312
- XLOC_021953
- XLOC_016397
- XLOC_004576
- XLOC_023576
- XLOC_027559
- XLOC_077715
- XLOC_021048
- XLOC_069998
- XLOC_014505
- XLOC_001016
- XLOC_023850
- XLOC_014568
- XLOC_017571
- XLOC_018559
- XLOC_024183
- XLOC_062322
- XLOC_039554
- XLOC_069536
- XLOC_005413
- XLOC_019397
- XLOC_076535
- XLOC_012282
- XLOC_004145
- XLOC_020572
- XLOC_005412
- XLOC_056326
- XLOC_014371
- XLOC_050822
- XLOC_002213
- XLOC_029874
- XLOC_029220
- XLOC_049536
- XLOC_018144
- XLOC_033835
- XLOC_019298
- XLOC_031790
- XLOC_036111
- XLOC_005070
- XLOC_078823
- XLOC_000243
- XLOC_020641
- XLOC_001506
- XLOC_030533
- XLOC_010291
- XLOC_071329
- XLOC_033153
- XLOC_011825
- XLOC_027660
- XLOC_026660
- XLOC_058840
- XLOC_070883
- XLOC_076597
- XLOC_021317
- XLOC_003509
- XLOC_033848
- XLOC_055469
- XLOC_024381
- XLOC_018907
- XLOC_027433
- XLOC_007074
- XLOC_030491
- XLOC_031925
- XLOC_021896
- XLOC_003912
- XLOC_060266
- XLOC_007117
- XLOC_027625
- XLOC_023892
- XLOC_022051
- XLOC_031167
- XLOC_071878
- XLOC_010148
- XLOC_001547
- XLOC_026087
- XLOC_075897
- XLOC_002726
- XLOC_076676
- XLOC_029122
- XLOC_007439
- XLOC_026138
- XLOC_012064
- XLOC_044974
- XLOC_029678
- XLOC_026148
- XLOC_008358
- XLOC_012486
- XLOC_005701
- XLOC_032318
- XLOC_015104
- XLOC_001668
- XLOC_079608
- XLOC_059110
- XLOC_076105
- XLOC_012834
- XLOC_018530
- XLOC_000321
- XLOC_024616
- XLOC_051844
- XLOC_021923
- XLOC_077790
- XLOC_008354
- XLOC_056015
- XLOC_007893
- XLOC_024848
- XLOC_065195
- XLOC_036818
- XLOC_016066
- XLOC_019083
- XLOC_029727
- XLOC_023302
- XLOC_083825
- XLOC_066751
- XLOC_045763
- XLOC_022915
- XLOC_024495
- XLOC_034004
- XLOC_014426
- XLOC_079886
- XLOC_062132
